Ribavirin
organism not stated, Comparative Toxicogenomics Database, MeSH D012254

Ribavirin results in decreased activity of:
- AHCY (PMID 15488656)
